Caption: Model of the regulatory network controlling curli production and biofilm formation in E. coli. Curli production at low osmolarity results from transcriptional activation of the csgD promoter by OmpR. When cells encounter high-salt medium, the Cpx pathway is activated. CpxR-P binds to the csgD promoter and consequently switches csgD expression off. The involvement of the regulatory systems EnvZ/OmpR, CpxA/CpxR, RcsC/RcsB, and H-NS in curli production is illustrated. Activation of all of these regulatory proteins is dependent on medium osmolarity. The different regulations are indicated by arrows for positive controls or via a line with a bar for negative controls. H-NS can exert either activation or repression, depending on the environmental conditions.
Paper: CpxR/OmpR Interplay Regulates Curli Gene Expression in Response to Osmolarity in Escherichia coli. Gregory Jubelin, et al. J Bacteriol. 2005 Mar;187(6):2038-2049. PMC1064031, F7
Pathway figure: Model of the regulatory network controlling curli production and biofilm formation in E
